L-Arginyl-tRNA(Arg)
KEGG compound C02163
Also called: L-Arginyl-tRNA

Properties
Formula: C21H33N9O11PR(C5H8O6PR)n

Reactions
L-Arginyl-tRNA(Arg) <=> Protein-L-arginine (R00167)
ATP + L-Arginine + tRNA(Arg) <=> AMP + Diphosphate + L-Arginyl-tRNA(Arg) (R03646, EC 6.1.1.19)
L-Arginyl-tRNA(Arg) + Protein <=> tRNA(Arg) + L-Arginyl-protein (R03862, EC 2.3.2.8)

Pathways
Aminoacyl-tRNA biosynthesis (map00970)

Comment
Generic compound in reaction hierarchy

Cross-references
PubChem: 5239
